Organism: Homo sapiens
Source: CollecTRI
Content: signed transcription factor to target gene interactions collected from curated and text-mined resources

Activated targets (36):
- ALB (albumin): TFactS; PMID 15598887
- ALDH3A1 (aldehyde dehydrogenase 3 family member A1): NTNU curated; PMID 18436815
- ALOX15 (arachidonate 15-lipoxygenase): SIGNOR, TRRUST; PMID 12517954
- BRCA1 (BRCA1 DNA repair associated): TRRUST; PMID 23285190, 23353771
- CA9 (carbonic anhydrase 9): TRRUST; PMID 16270297
- CAV3 (caveolin 3): SIGNOR; PMID 15199055
- CCNE1 (cyclin E1): TRRUST; PMID 12414652
- CDKN1A (cyclin dependent kinase inhibitor 1A): GOA, NTNU curated, TRRUST; PMID 10362258, 15509808, 21245169, 21858218, 22000024
- COL1A2 (collagen type I alpha 2 chain): TFactS, TRRUST; PMID 19828133, 24058639
- CPT1B (carnitine palmitoyltransferase 1B): SIGNOR; PMID 15199055
- CRABP1 (cellular retinoic acid binding protein 1): TRRUST; PMID 18000064
- DNMT1 (DNA methyltransferase 1): TFactS, TRRUST; PMID 19275888
- EIF2AK1 (eukaryotic translation initiation factor 2 alpha kinase 1): TRRUST; PMID 19133234
- EPO (erythropoietin): TRRUST; PMID 20368990
- GFAP (glial fibrillary acidic protein): TRRUST; PMID 20414733
- HINFP (histone H4 transcription factor): TRRUST; PMID 17826007
- IFNG (interferon gamma): TRRUST; PMID 12836278
- IGFBP3 (insulin like growth factor binding protein 3): TRRUST; PMID 12200149
- IL12B (interleukin 12B): TRRUST; PMID 15482860
- INVS (inversin): NTNU curated; PMID 17882273
- KRT16 (keratin 16): SIGNOR, TRRUST; PMID 12954631, 16214953
- MMP9 (matrix metallopeptidase 9): TRRUST; PMID 18985009
- NOS1 (nitric oxide synthase 1): GOA; PMID 23811396
- NR0B2 (nuclear receptor subfamily 0 group B member 2): TRRUST; PMID 18842595
- PTGS2 (prostaglandin-endoperoxide synthase 2): TRRUST; PMID 12057991, 12471036, 17237818, 17395887
- RARB (retinoic acid receptor beta): GOA; PMID 17641689
- RHOA (ras homolog family member A): Pavlidis2021; PMID 20383141
- SKP2 (S-phase kinase associated protein 2): Pavlidis2021; PMID 22252296
- SLC2A2 (solute carrier family 2 member 2): TFactS; PMID 11978637
- SPP1 (secreted phosphoprotein 1): TFactS; PMID 20339243, 21467818
- TBXAS1 (thromboxane A synthase 1): SIGNOR, TRRUST; PMID 14565864
- TP73 (tumor protein p73): TRRUST; PMID 11115495
- TRIM22 (tripartite motif containing 22): TRRUST; PMID 23670564
- VCAM1 (vascular cell adhesion molecule 1): TRRUST; PMID 19281832
- VEGFA (vascular endothelial growth factor A): TRRUST; PMID 22789427
- WT1 (WT1 transcription factor): TRRUST; PMID 15752709, 18064385

Repressed targets (8):
- BIRC5 (baculoviral IAP repeat containing 5): NTNU curated, TRRUST; PMID 19102934, 20660371
- CYBB (cytochrome b-245 beta chain): TRRUST; PMID 14605447
- LAMA3 (laminin subunit alpha 3): TRRUST; PMID 10713141
- MYC (MYC proto-oncogene, bHLH transcription factor): TRRUST; PMID 19279113
- NR1H4 (nuclear receptor subfamily 1 group H member 4): TRRUST; PMID 18842595
- PCNA (proliferating cell nuclear antigen): TRRUST; PMID 10618724
- TAPBP (TAP binding protein): TFactS; PMID 20663889
- THBD (thrombomodulin): TRRUST; PMID 15677570

Targets with no sign in the literature, counted as activated by default (30):
- ABCB1 (ATP binding cassette subfamily B member 1): TRRUST; PMID 22154511
- CCNB2 (cyclin B2): TRRUST; PMID 12482752
- CCND1 (cyclin D1): TRRUST; PMID 20101207
- CDKN2B (cyclin dependent kinase inhibitor 2B): TRRUST; PMID 19419955, 22000024
- CREBBP (CREB binding lysine acetyltransferase): TRRUST; PMID 9651310
- CXCL8 (C-X-C motif chemokine ligand 8): TRRUST; PMID 19966855
- CYP1B1 (cytochrome P450 family 1 subfamily B member 1): TRRUST; PMID 20631054
- ERBB2 (erb-b2 receptor tyrosine kinase 2): TRRUST; PMID 9045619
- EZH2 (enhancer of zeste 2 polycomb repressive complex 2 subunit): TRRUST; PMID 25088689
- GREB1 (growth regulating estrogen receptor binding 1): IntAct; PMID 25303530
- IGF1 (insulin like growth factor 1): TRRUST; PMID 18281476
- IL5 (interleukin 5): TRRUST; PMID 16922677
- IL6 (interleukin 6): TRRUST; PMID 19966855
- IL9 (interleukin 9): IntAct; PMID 26365427
- KLK3 (kallikrein related peptidase 3): TRRUST; PMID 23884959
- MDM2 (MDM2 proto-oncogene): TRRUST; PMID 11591713
- MGMT (O-6-methylguanine-DNA methyltransferase): TRRUST; PMID 22675172
- NFKB1 (nuclear factor kappa B subunit 1): TRRUST; PMID 9560267
- PARP1 (poly(ADP-ribose) polymerase 1): TRRUST; PMID 17065349
- RAD51 (RAD51 recombinase): TRRUST; PMID 23285190
- RELA (RELA proto-oncogene, NF-kB subunit): TRRUST; PMID 21146504
- RS1 (retinoschisin 1): TRRUST; PMID 18927113
- S100A4 (S100 calcium binding protein A4): TRRUST; PMID 17143014
- SLC9A2 (solute carrier family 9 member A2): TRRUST; PMID 11254504
- SMAD7 (SMAD family member 7): IntAct; PMID 25303530
- SP7 (Sp7 transcription factor): Pavlidis2021; PMID 18056716
- SPHK1 (sphingosine kinase 1): IntAct; PMID 24759103
- TNF (tumor necrosis factor): IntAct; PMID 19103749
- YY1 (YY1 transcription factor): TRRUST; PMID 11486036
- ZEB1 (zinc finger E-box binding homeobox 1): TRRUST; PMID 16804902

Transcription factor: EP300 (EP300 lysine acetyltransferase)
